Kinetic measurements of one enzymatic reaction
Homo sapiens: non-specific serine/threonine protein kinase (EC 2.7.11.1). Source: Ecto-phosphorylation of CD98 regulates cell-cell interactions (PMID 19065266).
  forward direction; rate law Michaelis-Menten; pH 7.6, 30 °C; concentration(unknown compound) 0.002 mg/ml, concentration(CD98) 0 to 5e-06 M, Km(CD98) 8.4e-07 ± 2e-05 M, concentration(ATP) 4e-05 M

Reaction: ATP + CD98 <-> ADP + CD98 phosphorylated (SABIO-RK)